Organism: Vibrio cholerae serotype O1 (strain ATCC 39315 / El Tor Inaba N16961)

Sub-pathway: L-leucine from 3-methyl-2-oxobutanoate
Step 1 of 4: 2-isopropylmalate synthase, gene leuA (VC_2490), UniProt Q9KP83, EC 2.3.3.13
  3-methyl-2-oxobutanoate + acetyl-CoA + H2O = (2S)-2-isopropylmalate + CoA + H(+) [RHEA:21524]
  Cofactors: Mn(2+)
  Location: Cytoplasm
  Function: Catalyzes the condensation of the acetyl group of acetyl-CoA with 3-methyl-2-oxobutanoate (2-ketoisovalerate) to form 3-carboxy-3-hydroxy-4-methylpentanoate (2-isopropylmalate).
  Evidence for the pathway: by sequence model
Step 2 of 4: 3-isopropylmalate dehydratase large subunit, gene leuC (VC_2492), UniProt Q9KP81, EC 4.2.1.33
  (2R,3S)-3-isopropylmalate = (2S)-2-isopropylmalate [RHEA:32287]
  Cofactors: [4Fe-4S] cluster
  Evidence for the pathway: by sequence model
Step 2 of 4: 3-isopropylmalate dehydratase small subunit, gene leuD (VC_2493), UniProt Q9KP80, EC 4.2.1.33
  (2R,3S)-3-isopropylmalate = (2S)-2-isopropylmalate [RHEA:32287]
  Function: Catalyzes the isomerization between 2-isopropylmalate and 3-isopropylmalate, via the formation of 2-isopropylmaleate.
  Evidence for the pathway: by sequence model
Step 3 of 4: 3-isopropylmalate dehydrogenase, gene leuB (VC_2491), UniProt Q9KP82, EC 1.1.1.85
  (2R,3S)-3-isopropylmalate + NAD(+) = 4-methyl-2-oxopentanoate + CO2 + NADH [RHEA:32271]
  Cofactors: Mg(2+), Mn(2+)
  Location: Cytoplasm
  Evidence for the pathway: by sequence model

Pathway: L-leucine biosynthesis (amino-acid biosynthesis) in Vibrio cholerae serotype O1 (strain ATCC 39315 / El Tor Inaba N16961).
